Integrated transcriptomics and metabolomics pathway diagrams
Metabolomics and transcriptomics pathway approach reveals outcome-specific perturbations in COPD. Charmion I. Cruickshank-Quinn, et al. Sci Rep. 2018;8:17132. PMC6244246, Figure 5

Integrated transcriptomics and metabolomics pathway diagrams. (A) Glycerophospholipid metabolism in FEV1% predicted. (B) Fat digestion and absorption in FEV1/FVC modified from KEGG–. FA: fatty acid, BA: bile acid, PA: phosphatidic acid, PL: phospholipids, MAG: monoglycerides, DAG: diglycerides, TAG: triglycerides, CE: cholesterol ester, CL: cholesterol. Red font and red boxes indicate associated with an increase with worsening disease. Blue font and blue boxes indicate associated with a decrease with worsening disease. Black font or uncolored boxes indicate no statistical significance.

Automatic matches of the figure's words to Homo sapiens gene names (unchecked): GNPAT, CHKB, LPCAT2, DGKA, LPA, APOH, CLPS, ACY1, MAG
